# pantoate---beta-alanine ligase (AMP-forming)
EC 6.3.2.1
Class: Ligases > Forming carbon-nitrogen bonds > Acid-D-amino-acid ligases (peptide synthases)
Systematic name: (R)-pantoate:beta-alanine ligase (AMP-forming)
Also called: pantothenate synthetase; pantoate activating enzyme; pantoic-activating enzyme; D-pantoate:beta-alanine ligase (AMP-forming); pantoate---beta-alanine ligase (ambiguous)

[Reaction]
* ATP + (R)-pantoate + beta-alanine = AMP + diphosphate + (R)-pantothenate

[Reactions in KEGG]
* ATP + (R)-Pantoate + beta-Alanine <=> AMP + Diphosphate + Pantothenate (R02473)

[Substrates]
* ATP; (R)-pantoate; beta-alanine

[Products]
* AMP; diphosphate; (R)-pantothenate

[Pathways]
* beta-Alanine metabolism (map00410)
* Pantothenate and CoA biosynthesis (map00770)
* Metabolic pathways (map01100)
* Biosynthesis of secondary metabolites (map01110)

[Orthologs]
* pantoate ligase / CMP/dCMP kinase (panC-cmk, K13799)
* pantoate--beta-alanine ligase (panC, K01918): budding yeast PAN6; Arabidopsis PANC; E. coli panC

[History]
* EC 6.3.2.1 created 1961, modified 2014

[References]
* GINOZA HS and ALTENBERN RA. The pantothenate-synthesizing enzyme in cell-free extracts of Brucella abortus, strain 19. Arch Biochem 56:537-41 (1955) PMID:14377603
* MAAS WK. Pantothenate studies.  III.  Description of the extracted pantothenate-synthesizing enzyme of Escherichia coli. J Biol Chem 198:23-32 (1952) PMID:12999714
* Maas WK. Mechanism of the enzymatic synthesis of pantothenate from beta-alanine and pantoate. Fed Proc 15:305-306 (1956)
